Target family: GSK subfamily
Class: enzyme

Members:
- glycogen synthase kinase 3 alpha: GSK3A (glycogen synthase kinase 3 alpha)
- glycogen synthase kinase 3 beta: GSK3B (glycogen synthase kinase 3 beta)